Ssp2p Binding Activates Smk1p MAPK
Organism: Saccharomyces cerevisiae S288C
Type: Gene Ontology causal activity model
Gene products: SMK1, SSP2

Activities:
1. protein kinase activator activity, enabled by SSP2 [direct assay: PMID 28223369]
   input: SMK1 [PMID 28223369]
   part of: positive regulation of protein autophosphorylation [PMID 23207907]